MNXR181622: alcohol dehydrogenase [NAD(P)+]

Reaction: (2E)-geranial (MNXM1368412) + NADPH (MNXM738702) = (S)-cis-verbenol (MNXM30094) + NADP(+) (MNXM5)
Not balanced or not checked.
Compounds:
- (2E)-geranial (MNXM1368412; chebi:16980), C10H16O, charge 0, SMILES CC(C)=CCC/C(C)=C/C=O
- NADPH (MNXM738702; chebi:57783), C21H26N7O17P3, charge -4, SMILES NC(=O)C1=CN([C@@H]2O[C@H](COP(=O)([O-])OP(=O)([O-])OC[C@H]3O[C@@H](N4C=NC5=C4N=CN=C5N)[C@H](OP(=O)([O-])[O-])[C@@H]3O)[C@@H](O)[C@H]2O)C=CC1
- (S)-cis-verbenol (MNXM30094; chebi:233296), C10H16O, charge 0, SMILES CC1=C[C@H](O)[C@H]2C[C@@H]1C2(C)C
- NADP(+) (MNXM5; chebi:58349), C21H25N7O17P3, charge -3, SMILES NC(=O)C1=CC=C[N+]([C@@H]2O[C@H](COP(=O)([O-])OP(=O)([O-])OC[C@H]3O[C@@H](N4C=NC5=C4N=CN=C5N)[C@H](OP(=O)([O-])[O-])[C@@H]3O)[C@@H](O)[C@H]2O)=C1
EC numbers: 1.1.1.71 (alcohol dehydrogenase [NAD(P)(+)])

The same reaction in each source database:
- ModelSEED rxn36296 (alcohol dehydrogenase [NAD(P)+]; ALCOHOL-DEHYDROGENASE-NADP+-RXN.c.metaexp.CPD-8832_GERANIAL_NADP_NADPH; alcohol dehydrogenase [NAD(P)]; alcohol:NAD(P)+ oxidoreductase; aldehyde reductase (NADPH/NADH); retinal reductase): NADP + H+ + (+)-cis-verbenol = NADPH + Geranial
